Organism: Thermus thermophilus (strain ATCC BAA-163 / DSM 7039 / HB27)

Sub-pathway: (S)-dihydroorotate from bicarbonate
Step 1 of 3: Carbamoyl phosphate synthase small chain, gene carA (TT_C1706), UniProt Q72GZ0, EC 6.3.5.5
  hydrogencarbonate + L-glutamine + 2 ATP + H2O = carbamoyl phosphate + L-glutamate + 2 ADP + phosphate + 2 H(+) [RHEA:18633]
  L-glutamine + H2O = L-glutamate + NH4(+) [RHEA:15889]
  Function: Small subunit of the glutamine-dependent carbamoyl phosphate synthetase (CPSase). CPSase catalyzes the formation of carbamoyl phosphate from the ammonia moiety of glutamine, carbonate, and phosphate donated by ATP, constituting the first step of 2 biosynthetic pathways, one leading to arginine and/or urea and the other to pyrimidine nucleotides. The small subunit (glutamine amidotransferase) binds and cleaves glutamine to supply the large subunit with the substrate ammonia.
  Evidence for the pathway: by sequence model
Step 1 of 3: Carbamoyl phosphate synthase large chain, gene carB (TT_C0247), UniProt P96495, EC 6.3.4.16, 6.3.5.5
  hydrogencarbonate + L-glutamine + 2 ATP + H2O = carbamoyl phosphate + L-glutamate + 2 ADP + phosphate + 2 H(+) [RHEA:18633]
  hydrogencarbonate + NH4(+) + 2 ATP = carbamoyl phosphate + 2 ADP + phosphate + 2 H(+) [RHEA:18029]
  Cofactors: Mg(2+), Mn(2+)
  Function: Large subunit of the glutamine-dependent carbamoyl phosphate synthetase (CPSase). CPSase catalyzes the formation of carbamoyl phosphate from the ammonia moiety of glutamine, carbonate, and phosphate donated by ATP, constituting the first step of 2 biosynthetic pathways, one leading to arginine and/or urea and the other to pyrimidine nucleotides. The large subunit (synthetase) binds the substrates ammonia (free or transferred from glutamine from the small subunit), hydrogencarbonate and ATP and carries out an ATP-coupled ligase reaction, activating hydrogencarbonate by forming carboxy phosphate which reacts with ammonia to form carbamoyl phosphate.
  Evidence for the pathway: by sequence model
Step 2 of 3: Aspartate carbamoyltransferase catalytic subunit, gene pyrB (TT_C0427), UniProt Q72KU0, EC 2.1.3.2
  carbamoyl phosphate + L-aspartate = N-carbamoyl-L-aspartate + phosphate + H(+) [RHEA:20013]
  Function: Catalyzes the condensation of carbamoyl phosphate and aspartate to form carbamoyl aspartate and inorganic phosphate, the committed step in the de novo pyrimidine nucleotide biosynthesis pathway.
  Evidence for the pathway: by sequence model

Sub-pathway: orotate from (S)-dihydroorotate (quinone route)
Step 1 of 1: Dihydroorotate dehydrogenase (quinone), gene pyrD (TT_C0424), UniProt Q72KU3, EC 1.3.5.2
  (S)-dihydroorotate + a quinone = orotate + a quinol [RHEA:30187]
  Cofactors: FMN
  Location: Cell membrane; Peripheral membrane protein
  Function: Catalyzes the conversion of dihydroorotate to orotate with quinone as electron acceptor.
  Evidence for the pathway: by sequence model

Sub-pathway: UMP from orotate
Step 1 of 2: Orotate phosphoribosyltransferase, gene pyrE (TT_C1380), UniProt P61498, EC 2.4.2.10
  orotidine 5'-phosphate + diphosphate = orotate + 5-phospho-alpha-D-ribose 1-diphosphate [RHEA:10380] PMID:8787418
  Cofactors: Mg(2+)
  Function: Catalyzes the transfer of a ribosyl phosphate group from 5-phosphoribose 1-diphosphate to orotate, leading to the formation of orotidine monophosphate (OMP).
  Evidence for the pathway: by sequence model
Step 2 of 2: Orotidine 5'-phosphate decarboxylase, gene pyrF (TT_C1381), UniProt P96076, EC 4.1.1.23
  orotidine 5'-phosphate + H(+) = UMP + CO2 [RHEA:11596]

Pathway: UMP biosynthesis via de novo pathway (pyrimidine metabolism) in Thermus thermophilus (strain ATCC BAA-163 / DSM 7039 / HB27).
